A regulatory network that controls neurotransmitter release: The pathway diagram of the Ca2+ channel regulatory network []
Peptide Neurotoxins that Affect Voltage-Gated Calcium Channels: A Close-Up on ω-Agatoxins. Emilie Pringos, et al. Toxins (Basel). 2011 Jan;3(1):17-42. PMC3210452, F3

Possible Homo sapiens genes, matched automatically to the figure's text: FGFR3, CA2, NMUR1
